One subsystem of iECBD_1354, a genome-scale metabolic model of Escherichia coli 'BL21-Gold(DE3)pLysS AG': 329 reactions and 247 genes (part 2 of 2).

- H+ [periplasm] + Inosine [periplasm] -> H+ [cytosol] + Inosine [cytosol]. Inosine transport in via proton symport (periplasm), encoded by nupG.
- ATP [cytosol] + H2O [cytosol] + Isethionic acid [periplasm] -> ADP [cytosol] + H+ [cytosol] + Isethionic acid [cytosol] + Phosphate [cytosol]. Isethionate transport via ABC system (periplasm), encoded by (ECBD_3296 and ECBD_3295 and ECBD_3294) or (ECBD_2659 and ECBD_2662 and ECBD_2661).
- ATP [cytosol] + H2O [cytosol] + KDO(2)-lipid IV(A) [cytosol] -> ADP [cytosol] + H+ [cytosol] + KDO(2)-lipid IV(A) [periplasm] + Phosphate [cytosol]. KDO(2)-lipid IV A transport via ABC system (periplasm), encoded by ECBD_2681.
- H+ [periplasm] + L-Lactate [periplasm] <-> H+ [cytosol] + L-Lactate [cytosol]. L-lactate reversible transport via proton symport (periplasm), encoded by ECBD_0122 or ECBD_0764.
- L-alanine-D-glutamate [periplasm] + H+ [periplasm] -> L-alanine-D-glutamate [cytosol] + H+ [cytosol]. L-alanyl-D-glutamate transport in via proton symport (periplasm), encoded by ECBD_2009 or ECBD_0245 or ECBD_3900 or ECBD_2952.
- L-alanine-L-glutamate [periplasm] + H+ [periplasm] -> L-alanine-L-glutamate [cytosol] + H+ [cytosol]. L-alanyl-L-glutamate transport in via proton symport (periplasm), encoded by ECBD_2009 or ECBD_0245 or ECBD_3900 or ECBD_2952.
- ATP [cytosol] + H2O [cytosol] + L-Leucine [periplasm] -> ADP [cytosol] + H+ [cytosol] + L-Leucine [cytosol] + Phosphate [cytosol]. L-leucine transport via ABC system (periplasm), encoded by (ECBD_0287 and ECBD_0286 and ECBD_0284 and ECBD_0281 and ECBD_0285) or (ECBD_0287 and ECBD_0286 and ECBD_0284 and ECBD_0283 and ECBD_0285).
- H+ [periplasm] + L-Leucine [periplasm] <-> H+ [cytosol] + L-Leucine [cytosol]. L-leucine reversible transport via proton symport (periplasm), encoded by ECBD_3260.
- H+ [periplasm] + Lipoate [periplasm] -> H+ [cytosol] + Lipoate [cytosol]. Lipoate transport via proton symport (periplasm), no gene assigned.
- 2 H+ [periplasm] + D-Malate [periplasm] -> 2 H+ [cytosol] + D-Malate [cytosol]. D-Malate transport via proton symport (2 H) (periplasm), encoded by ECBD_0211.
- ATP [cytosol] + H2O [cytosol] + Maltohexaose [periplasm] -> ADP [cytosol] + H+ [cytosol] + Maltohexaose [cytosol] + Phosphate [cytosol]. Maltohexaose transport via ABC system (periplasm), encoded by ECBD_4002 and ECBD_4003 and ECBD_4004 and ECBD_4000.
- ATP [cytosol] + H2O [cytosol] + Maltopentaose [periplasm] -> ADP [cytosol] + H+ [cytosol] + Maltopentaose [cytosol] + Phosphate [cytosol]. Maltopentaose transport via ABC system (periplasm), encoded by ECBD_4002 and ECBD_4003 and ECBD_4004 and ECBD_4000.
- H+ [periplasm] + L-Lyxose [periplasm] -> H+ [cytosol] + L-Lyxose [cytosol]. L-Lyxose transport via proton symport (periplasm), encoded by ECBD_4116.
- ATP [cytosol] + H2O [cytosol] + Maltotriose [periplasm] -> ADP [cytosol] + H+ [cytosol] + Maltotriose [cytosol] + Phosphate [cytosol]. Maltotriose transport via ABC system (periplasm) (EC 3.6.3), encoded by ECBD_4002 and ECBD_4003 and ECBD_4004 and ECBD_4000.
- ATP [cytosol] + H2O [cytosol] + Maltotetraose [periplasm] -> ADP [cytosol] + H+ [cytosol] + Maltotetraose [cytosol] + Phosphate [cytosol]. Maltotetraose transport via ABC system (periplasm) (EC 3.6.3), encoded by ECBD_4002 and ECBD_4003 and ECBD_4004 and ECBD_4000.
- ATP [cytosol] + H2O [cytosol] + Maltose [periplasm] -> ADP [cytosol] + H+ [cytosol] + Maltose [cytosol] + Phosphate [cytosol]. Maltose transport via ABC system (periplasm) (EC 3.6.3.19), encoded by ECBD_4002 and ECBD_4003 and ECBD_4004 and ECBD_4000.
- Maltose [periplasm] + Phosphoenolpyruvate [cytosol] -> Maltose 6'-phosphate [cytosol] + Pyruvate [cytosol]. Maltose transport via PEP:Pyr PTS (periplasm), encoded by ECBD_1264 and ECBD_2024 and ECBD_1266 and ECBD_1265.
- Methanol [periplasm] <-> Methanol [cytosol]. Methanol reversible transport via diffusion (periplasm), spontaneous (no gene).
- ATP [cytosol] + H2O [cytosol] + D-Methionine [periplasm] -> ADP [cytosol] + H+ [cytosol] + D-Methionine [cytosol] + Phosphate [cytosol]. D-methionine transport via ABC system (periplasm), encoded by ECBD_3420 and ECBD_3419 and ECBD_3421.
- ATP [cytosol] + H2O [cytosol] + L-Methionine Sulfoxide [periplasm] -> ADP [cytosol] + H+ [cytosol] + L-Methionine Sulfoxide [cytosol] + Phosphate [cytosol]. L-methionine S-oxide transport via ABC system (periplasm), no gene assigned.
- ATP [cytosol] + H2O [cytosol] + L-methionine-R-sulfoxide [periplasm] -> ADP [cytosol] + H+ [cytosol] + L-methionine-R-sulfoxide [cytosol] + Phosphate [cytosol]. L-methionine R-oxide transport via ABC system (periplasm), no gene assigned.
- D-Mannose 6-phosphate [periplasm] + 2 Phosphate [cytosol] -> D-Mannose 6-phosphate [cytosol] + 2 Phosphate [periplasm]. Mannose-6-phosphate transport via phosphate antiport (periplasm), encoded by ECBD_0037.
- 2(alpha-D-Mannosyl)-D-glycerate [periplasm] + Phosphoenolpyruvate [cytosol] -> 2(alpha-D-Mannosyl-6-phosphate)-D-glycerate [cytosol] + Pyruvate [cytosol]. 2-O-alpha-mannosyl-D-glycerate transport via PEP:Pyr PTS (periplasm), encoded by ECBD_2930 and ECBD_1266 and ECBD_1265.
- D-Mannose [periplasm] + Phosphoenolpyruvate [cytosol] -> D-Mannose 6-phosphate [cytosol] + Pyruvate [cytosol]. D-mannose transport via PEP:Pyr PTS (periplasm), encoded by ECBD_1824 and ECBD_1823 and ECBD_1822 and ECBD_1266 and ECBD_1265.
- ATP [cytosol] + H2O [cytosol] + L-Methionine [periplasm] -> ADP [cytosol] + H+ [cytosol] + L-Methionine [cytosol] + Phosphate [cytosol]. L-methionine transport via ABC system (periplasm), encoded by ECBD_3420 and ECBD_3419 and ECBD_3421.
- D-Mannitol [periplasm] + Phosphoenolpyruvate [cytosol] -> D-Mannitol 1-phosphate [cytosol] + Pyruvate [cytosol]. Mannitol transport via PEP:Pyr PTS (periplasm), encoded by ECBD_0129 and ECBD_1266 and ECBD_1265.
- H+ [periplasm] + Manganese [periplasm] -> H+ [cytosol] + Manganese [cytosol]. Manganese (Mn+2) transport in via proton symport (periplasm), encoded by ECBD_1281.
- ATP [cytosol] + H2O [cytosol] + Methanesulfonate [periplasm] -> ADP [cytosol] + H+ [cytosol] + Methanesulfonate [cytosol] + Phosphate [cytosol]. Methanesulfonate transport via ABC system (periplasm), encoded by ECBD_2659 and ECBD_2662 and ECBD_2661.
- Nicotinate [periplasm] -> Nicotinate [cytosol]. Nicotinic acid uptake (periplasm), no gene assigned.
- NMN [periplasm] -> NMN [cytosol]. NMN permease (periplasm), encoded by ECBD_2916.
- H2O [cytosol] + NMN [periplasm] -> H+ [cytosol] + Nicotinamide [cytosol] + Alpha-D-Ribose 5-phosphate [cytosol]. NMN transport via NMN glycohydrolase (periplasm) (EC 3.2.2.14), no gene assigned.
- 2 H+ [periplasm] + Orotate [periplasm] -> 2 H+ [cytosol] + Orotate [cytosol]. Orotate transport via proton symport (2 H) (periplasm), encoded by ECBD_0211.
- ATP [cytosol] + H2O [cytosol] + 1,2-didodecanoyl-sn-glycerol 3-phosphate [cytosol] -> ADP [cytosol] + H+ [cytosol] + 1,2-didodecanoyl-sn-glycerol 3-phosphate [periplasm] + Phosphate [cytosol]. Phosphatidate transport via ABC system (n-C12:0, periplasm), encoded by ECBD_2681.
- ATP [cytosol] + H2O [cytosol] + 1,2-ditetradecanoyl-sn-glycerol 3-phosphate [cytosol] -> ADP [cytosol] + H+ [cytosol] + 1,2-ditetradecanoyl-sn-glycerol 3-phosphate [periplasm] + Phosphate [cytosol]. Phosphatidate transport via ABC system (n-C14:0, periplasm), encoded by ECBD_2681.
- ATP [cytosol] + H2O [cytosol] + 1,2-ditetradec-7-enoyl-sn-glycerol 3-phosphate [cytosol] -> ADP [cytosol] + H+ [cytosol] + 1,2-ditetradec-7-enoyl-sn-glycerol 3-phosphate [periplasm] + Phosphate [cytosol]. Phosphatidate transport via ABC system (n-C14:1, periplasm), encoded by ECBD_2681.
- ATP [cytosol] + H2O [cytosol] + 1,2-dihexadecanoyl-sn-glycerol 3-phosphate [cytosol] -> ADP [cytosol] + H+ [cytosol] + 1,2-dihexadecanoyl-sn-glycerol 3-phosphate [periplasm] + Phosphate [cytosol]. Phosphatidate transport via ABC system (n-C16:0, periplasm), encoded by ECBD_2681.
- ATP [cytosol] + H2O [cytosol] + 1,2-dihexadec-9-enoyl-sn-glycerol 3-phosphate [cytosol] -> ADP [cytosol] + H+ [cytosol] + 1,2-dihexadec-9-enoyl-sn-glycerol 3-phosphate [periplasm] + Phosphate [cytosol]. Phosphatidate transport via ABC system (n-C16:1, periplasm), encoded by ECBD_2681.
- ATP [cytosol] + H2O [cytosol] + 1,2-dioctadecanoyl-sn-glycerol 3-phosphate [cytosol] -> ADP [cytosol] + H+ [cytosol] + 1,2-dioctadecanoyl-sn-glycerol 3-phosphate [periplasm] + Phosphate [cytosol]. Phosphatidate transport via ABC system (n-C18:0, periplasm), encoded by ECBD_2681.
- ATP [cytosol] + H2O [cytosol] + 1,2-dioctadec-11-enoyl-sn-glycerol 3-phosphate [cytosol] -> ADP [cytosol] + H+ [cytosol] + 1,2-dioctadec-11-enoyl-sn-glycerol 3-phosphate [periplasm] + Phosphate [cytosol]. Phosphatidate transport via ABC system (n-C18:1, periplasm), encoded by ECBD_2681.
- H+ [periplasm] + Phenylacetaldehyde [periplasm] <-> H+ [cytosol] + Phenylacetaldehyde [cytosol]. Phenylacetaldehyde reversible transport via proton symport (periplasm), no gene assigned.
- ATP [cytosol] + H2O [cytosol] + Phosphatidylethanolamine (didodecanoyl, n-C12:0) [cytosol] -> ADP [cytosol] + H+ [cytosol] + Phosphatidylethanolamine (didodecanoyl, n-C12:0) [periplasm] + Phosphate [cytosol]. Phosphatidylethanolamine transport via ABC system (n-C12:0, periplasm), encoded by ECBD_2681.
- ATP [cytosol] + H2O [cytosol] + Phosphatidylethanolamine (ditetradecanoyl, n-C14:0) [cytosol] -> ADP [cytosol] + H+ [cytosol] + Phosphatidylethanolamine (ditetradecanoyl, n-C14:0) [periplasm] + Phosphate [cytosol]. Phosphatidylethanolamine transport via ABC system (n-C14:0, periplasm), encoded by ECBD_2681.
- ATP [cytosol] + H2O [cytosol] + Phosphatidylethanolamine (ditetradec-7-enoyl, n-C14:1) [cytosol] -> ADP [cytosol] + H+ [cytosol] + Phosphatidylethanolamine (ditetradec-7-enoyl, n-C14:1) [periplasm] + Phosphate [cytosol]. Phosphatidylethanolamine transport via ABC system (n-C14:1, periplasm), encoded by ECBD_2681.
- ATP [cytosol] + H2O [cytosol] + Phosphatidylethanolamine (dihexadecanoyl, n-C16:0) [cytosol] -> ADP [cytosol] + H+ [cytosol] + Phosphatidylethanolamine (dihexadecanoyl, n-C16:0) [periplasm] + Phosphate [cytosol]. Phosphatidylethanolamine transport via ABC system (n-C16:0, periplasm), encoded by ECBD_2681.
- ATP [cytosol] + H2O [cytosol] + Phosphatidylethanolamine (dihexadec-9enoyl, n-C16:1) [cytosol] -> ADP [cytosol] + H+ [cytosol] + Phosphatidylethanolamine (dihexadec-9enoyl, n-C16:1) [periplasm] + Phosphate [cytosol]. Phosphatidylethanolamine transport via ABC system (n-C16:1, periplasm), encoded by ECBD_2681.
- ATP [cytosol] + H2O [cytosol] + Phosphatidylethanolamine (dioctadecanoyl, n-C18:0) [cytosol] -> ADP [cytosol] + H+ [cytosol] + Phosphatidylethanolamine (dioctadecanoyl, n-C18:0) [periplasm] + Phosphate [cytosol]. Phosphatidylethanolamine transport via ABC system (n-C18:0, periplasm), encoded by ECBD_2681.
- ATP [cytosol] + H2O [cytosol] + Phosphatidylethanolamine (dioctadec-11-enoyl, n-C18:1) [cytosol] -> ADP [cytosol] + H+ [cytosol] + Phosphatidylethanolamine (dioctadec-11-enoyl, n-C18:1) [periplasm] + Phosphate [cytosol]. Phosphatidylethanolamine transport via ABC system (n-C18:1, periplasm), encoded by ECBD_2681.
- ATP [cytosol] + H2O [cytosol] + Phosphatidylglycerol (didodecanoyl, n-C12:0) [cytosol] -> ADP [cytosol] + H+ [cytosol] + Phosphatidylglycerol (didodecanoyl, n-C12:0) [periplasm] + Phosphate [cytosol]. Phosphatidylglycerol transport via ABC system (n-C12:0, periplasm), encoded by ECBD_2681.
- ATP [cytosol] + H2O [cytosol] + Phosphatidylglycerol (ditetradecanoyl, n-C14:0) [cytosol] -> ADP [cytosol] + H+ [cytosol] + Phosphatidylglycerol (ditetradecanoyl, n-C14:0) [periplasm] + Phosphate [cytosol]. Phosphatidylglycerol transport via ABC system (n-C14:0, periplasm), encoded by ECBD_2681.
- ATP [cytosol] + H2O [cytosol] + Phosphatidylglycerol (ditetradec-7-enoyl, n-C14:1) [cytosol] -> ADP [cytosol] + H+ [cytosol] + Phosphatidylglycerol (ditetradec-7-enoyl, n-C14:1) [periplasm] + Phosphate [cytosol]. Phosphatidylglycerol transport via ABC system (n-C14:1, periplasm), encoded by ECBD_2681.
- ATP [cytosol] + H2O [cytosol] + Phosphatidylglycerol (dihexadecanoyl, n-C16:0) [cytosol] -> ADP [cytosol] + H+ [cytosol] + Phosphatidylglycerol (dihexadecanoyl, n-C16:0) [periplasm] + Phosphate [cytosol]. Phosphatidylglycerol transport via ABC system (n-C16:0, periplasm), encoded by ECBD_2681.
- ATP [cytosol] + H2O [cytosol] + Phosphatidylglycerol (dihexadec-9-enoyl, n-C16:1) [cytosol] -> ADP [cytosol] + H+ [cytosol] + Phosphatidylglycerol (dihexadec-9-enoyl, n-C16:1) [periplasm] + Phosphate [cytosol]. Phosphatidylglycerol transport via ABC system (n-C16:1, periplasm), encoded by ECBD_2681.
- ATP [cytosol] + H2O [cytosol] + Phosphatidylglycerol (dioctadecanoyl, n-C18:0) [cytosol] -> ADP [cytosol] + H+ [cytosol] + Phosphatidylglycerol (dioctadecanoyl, n-C18:0) [periplasm] + Phosphate [cytosol]. Phosphatidylglycerol transport via ABC system (n-C18:0, periplasm), encoded by ECBD_2681.
- ATP [cytosol] + H2O [cytosol] + Phosphatidylglycerol (dioctadec-11-enoyl, n-C18:1) [cytosol] -> ADP [cytosol] + H+ [cytosol] + Phosphatidylglycerol (dioctadec-11-enoyl, n-C18:1) [periplasm] + Phosphate [cytosol]. Phosphatidylglycerol transport via ABC system (n-C18:1, periplasm), encoded by ECBD_2681.
- H+ [periplasm] + L-Phenylalanine [periplasm] <-> H+ [cytosol] + L-Phenylalanine [cytosol]. L-phenylalanine reversible transport via proton symport (periplasm), encoded by ECBD_2166 or ECBD_3507 or ECBD_3086.
- Propanal [cytosol] <-> Propanal [periplasm]. Propanal transport via channel (periplasm), no gene assigned.
- Sodium [periplasm] + Propionate (n-C3:0) [periplasm] -> Sodium [cytosol] + Propionate (n-C3:0) [cytosol]. Na+/Propionate symporter (periplasm), encoded by ECBD_2578.
- ATP [cytosol] + H2O [cytosol] + Phosphatidylglycerophosphate (didodecanoyl, n-C12:0) [cytosol] -> ADP [cytosol] + H+ [cytosol] + Phosphatidylglycerophosphate (didodecanoyl, n-C12:0) [periplasm] + Phosphate [cytosol]. Phosphatidylglycerophosphate transport via ABC system (n-C12:0, periplasm), encoded by ECBD_2681.
- ATP [cytosol] + H2O [cytosol] + Phosphatidylglycerophosphate (ditetradecanoyl, n-C14:0) [cytosol] -> ADP [cytosol] + H+ [cytosol] + Phosphatidylglycerophosphate (ditetradecanoyl, n-C14:0) [periplasm] + Phosphate [cytosol]. Phosphatidylglycerophosphate transport via ABC system (n-C14:0, periplasm), encoded by ECBD_2681.
- ATP [cytosol] + H2O [cytosol] + Phosphatidylglycerophosphate (ditetradec-7-enoyl, n-C14:1) [cytosol] -> ADP [cytosol] + H+ [cytosol] + Phosphatidylglycerophosphate (ditetradec-7-enoyl, n-C14:1) [periplasm] + Phosphate [cytosol]. Phosphatidylglycerophosphate transport via ABC system (n-C14:1, periplasm), encoded by ECBD_2681.
- ATP [cytosol] + H2O [cytosol] + Phosphatidylglycerophosphate (dihexadecanoyl, n-C16:0) [cytosol] -> ADP [cytosol] + H+ [cytosol] + Phosphatidylglycerophosphate (dihexadecanoyl, n-C16:0) [periplasm] + Phosphate [cytosol]. Phosphatidylglycerophosphate transport via ABC system (n-C16:0, periplasm), encoded by ECBD_2681.
- ATP [cytosol] + H2O [cytosol] + Phosphatidylglycerophosphate (dihexadec-9-enoyl, n-C16:1) [cytosol] -> ADP [cytosol] + H+ [cytosol] + Phosphatidylglycerophosphate (dihexadec-9-enoyl, n-C16:1) [periplasm] + Phosphate [cytosol]. Phosphatidylglycerophosphate transport via ABC system (n-C16:1, periplasm), encoded by ECBD_2681.
- ATP [cytosol] + H2O [cytosol] + Phosphatidylglycerophosphate (dioctadecanoyl, n-C18:0) [cytosol] -> ADP [cytosol] + H+ [cytosol] + Phosphatidylglycerophosphate (dioctadecanoyl, n-C18:0) [periplasm] + Phosphate [cytosol]. Phosphatidylglycerophosphate transport via ABC system (n-C18:0, periplasm), encoded by ECBD_2681.
- ATP [cytosol] + H2O [cytosol] + Phosphatidylglycerophosphate (dioctadec-11-enoyl, n-C18:1) [cytosol] -> ADP [cytosol] + H+ [cytosol] + Phosphatidylglycerophosphate (dioctadec-11-enoyl, n-C18:1) [periplasm] + Phosphate [cytosol]. Phosphatidylglycerophosphate transport via ABC system (n-C18:1, periplasm), encoded by ECBD_2681.
- H+ [periplasm] + Phenylpropanoate [periplasm] <-> H+ [cytosol] + Phenylpropanoate [cytosol]. 3-phenylpropionate transport via proton symport, reversible (periplasm), encoded by ECBD_1148.
- ATP [cytosol] + H2O [cytosol] + Protoheme [cytosol] -> ADP [cytosol] + H+ [cytosol] + Protoheme [periplasm] + Phosphate [cytosol]. Protoheme transport via ABC system (periplasm) (EC 3.6.3.41), encoded by ECBD_1459 and ECBD_1460 and ECBD_1461 and ECBD_1462 and ECBD_1463.
- ATP [cytosol] + H2O [cytosol] + L-Prolinylglycine [periplasm] -> ADP [cytosol] + H+ [cytosol] + Phosphate [cytosol] + L-Prolinylglycine [cytosol]. L-Prolinylglycine (Pro-Gly) transport via ABC system (periplasm), encoded by ECBD_0192 and ECBD_0193 and ECBD_0194 and ECBD_0195 and ECBD_0196.
- ATP [cytosol] + H2O [cytosol] + L-Proline [periplasm] -> ADP [cytosol] + H+ [cytosol] + Phosphate [cytosol] + L-Proline [cytosol]. L-proline transport via ABC system (periplasm), encoded by ECBD_1042 and ECBD_1041 and ECBD_1040.
- H+ [periplasm] + L-Proline [periplasm] <-> H+ [cytosol] + L-Proline [cytosol]. L-proline reversible transport via proton symport (periplasm), encoded by ECBD_3920.
- Sodium [periplasm] + L-Proline [periplasm] -> Sodium [cytosol] + L-Proline [cytosol]. Na+/Proline-L symporter (periplasm), encoded by ECBD_2578.
- H+ [periplasm] + Psicoselysine [periplasm] -> H+ [cytosol] + Psicoselysine [cytosol]. Psicoselysine transport via proton symport (periplasm), encoded by ECBD_0378.
- ATP [cytosol] + H2O [cytosol] + Putrescine [periplasm] -> ADP [cytosol] + H+ [cytosol] + Phosphate [cytosol] + Putrescine [cytosol]. Putrescine transport via ABC system (periplasm) (EC 3.6.3.31), encoded by (ECBD_2740 and ECBD_2739 and ECBD_2738 and ECBD_2737) or (ECBD_2473 and ECBD_2474 and ECBD_2475 and ECBD_2476) or (ECBD_2199 and ECBD_2198 and ECBD_2197 and ECBD_2196).
- Ornithine [cytosol] + Putrescine [periplasm] <-> Ornithine [periplasm] + Putrescine [cytosol]. Putrescine/ornithine antiporter (periplasm), encoded by ECBD_2969.
- L-Arginine [periplasm] + Ornithine [cytosol] <-> L-Arginine [cytosol] + Ornithine [periplasm]. Arginine/ornithine antiporter (periplasm), encoded by ECBD_2041.
- Agmatine [cytosol] + L-Arginine [periplasm] <-> Agmatine [periplasm] + L-Arginine [cytosol]. Arginine/agmatine antiport (periplasm), encoded by ECBD_3916.
- L-Arginine [cytosol] + H+ [periplasm] -> L-Arginine [periplasm] + H+ [cytosol]. L-arginine transport out via proton antiport (cytoplasm to periplasm), encoded by ECBD_0815.
- L-Arginine [periplasm] + ATP [cytosol] + H2O [cytosol] -> ADP [cytosol] + L-Arginine [cytosol] + H+ [cytosol] + Phosphate [cytosol]. L-arginine transport via ABC system (periplasm) (EC 3.6.3.21), encoded by (ECBD_1349 and ECBD_1352 and ECBD_1353 and ECBD_1351) or (ECBD_2731 and ECBD_2734 and ECBD_2733 and ECBD_2730 and ECBD_2732).
- ATP [cytosol] + H2O [cytosol] + Ornithine [periplasm] -> ADP [cytosol] + H+ [cytosol] + Ornithine [cytosol] + Phosphate [cytosol]. Ornithine transport via ABC system (periplasm) (EC 3.6.3.21), encoded by ECBD_1349 and ECBD_1352 and ECBD_1353 and ECBD_1351.
- H+ [periplasm] + Putrescine [periplasm] -> H+ [cytosol] + Putrescine [cytosol]. Putrescine transport in via proton symport, encoded by ECBD_2321 or ECBD_2969.
- Pyridoxamine [periplasm] -> Pyridoxamine [cytosol]. Pyridoxamine import, no gene assigned.
- Pyridoxine [periplasm] -> Pyridoxine [cytosol]. Pyridoxine import, no gene assigned.
- Pyridoxal [periplasm] -> Pyridoxal [cytosol]. Pyridoxal import, no gene assigned.
- H+ [periplasm] + L-Rhamnose [periplasm] -> H+ [cytosol] + L-Rhamnose [cytosol]. L-rhamnose transport via proton symport (periplasm), encoded by ECBD_4116.
- Quinate [periplasm] <-> Quinate [cytosol]. Quinate transport (periplasm), no gene assigned.
- ATP [cytosol] + H2O [cytosol] + D-Ribose [periplasm] -> ADP [cytosol] + H+ [cytosol] + Phosphate [cytosol] + D-Ribose [cytosol]. D-ribose transport via ABC system (periplasm) (EC 3.6.3.17), encoded by (ECBD_3803 and ECBD_3806 and ECBD_3805 and ECBD_3804) or (ECBD_4281 and ECBD_4279 and ECBD_4280 and rbsD) or (ECBD_3943 and ECBD_3942 and ECBD_3944).
- Phosphoenolpyruvate [cytosol] + D-Sorbitol [periplasm] -> Pyruvate [cytosol] + D-Sorbitol 6-phosphate [cytosol]. D-sorbitol transport via PEP:Pyr PTS (periplasm), encoded by ECBD_1266 and ECBD_1265 and ECBD_1023 and ECBD_1021 and ECBD_1022.
- Phosphoenolpyruvate [cytosol] + Sucrose [periplasm] -> Pyruvate [cytosol] + Sucrose 6-phosphate [cytosol]. Sucrose transport via PEP:Pyr  (periplasm), encoded by ECBD_1264 and ECBD_1252 and ECBD_1266 and ECBD_1265.
- ATP [cytosol] + H2O [cytosol] + Sulfoacetate [periplasm] -> ADP [cytosol] + H+ [cytosol] + Phosphate [cytosol] + Sulfoacetate [cytosol]. Sulfoacetate transport via ABC system (periplasm), encoded by ECBD_2659 and ECBD_2662 and ECBD_2661.
- H+ [periplasm] + L-Serine [periplasm] <-> H+ [cytosol] + L-Serine [cytosol]. L-serine reversible transport via proton symport (periplasm), encoded by ECBD_0932 or ECBD_0624.
- Sodium [periplasm] + L-Serine [periplasm] -> Sodium [cytosol] + L-Serine [cytosol]. L-serine via sodium symport (periplasm), encoded by ECBD_0651.
- 3 H+ [periplasm] + D-tartrate [periplasm] -> 3 H+ [cytosol] + D-tartrate [cytosol]. D-tartrate transport via proton symport (3 H) (periplasm), encoded by ECBD_3908.
- ATP [cytosol] + H2O [cytosol] + Taurine [periplasm] -> ADP [cytosol] + H+ [cytosol] + Phosphate [cytosol] + Taurine [cytosol]. Taurine transport via ABC system (periplasm) (EC 3.6.3.36), encoded by ECBD_3296 and ECBD_3295 and ECBD_3294.
- H+ [periplasm] + Shikimate [periplasm] -> H+ [cytosol] + Shikimate [cytosol]. Shikimate transport in via proton symport (periplasm), encoded by ECBD_1665.
- Protein disulfide isomerase II (oxidized) [periplasm] + Fused thiol:disulfide interchange protein (reduced) [cytosol] -> Protein disulfide isomerase II (reduced) [periplasm] + Fused thiol:disulfide interchange protein (oxidized) [cytosol]. Thiol:disulfide reductase (DsbC), encoded by ECBD_0844 and ECBD_3895.
- Fused thiol:disulfide interchange protein (reduced) [cytosol] + Periplasmic disulfide isomerase/thiol-disulphide oxidase (oxidized) [periplasm] -> Fused thiol:disulfide interchange protein (oxidized) [cytosol] + Periplasmic disulfide isomerase/thiol-disulphide oxidase (reduced) [periplasm]. Thiol:disulfide reductase (DsbG), encoded by ECBD_3895 and ECBD_3048.
- H+ [periplasm] + Thymidine [periplasm] -> H+ [cytosol] + Thymidine [cytosol]. Thymidine transport in via proton symport (periplasm), encoded by ECBD_1280 or nupG.
- ATP [cytosol] + H2O [cytosol] + Thiamin [periplasm] -> ADP [cytosol] + H+ [cytosol] + Phosphate [cytosol] + Thiamin [cytosol]. Thiamine transport via ABC system (periplasm), encoded by ECBD_3549 and ECBD_3550 and ECBD_3551.
- H+ [periplasm] + Thymine [cytosol] -> H+ [cytosol] + Thymine [periplasm]. Thymine transport out via proton antiport (periplasm), no gene assigned.
- Phosphoenolpyruvate [cytosol] + Trehalose [periplasm] -> Pyruvate [cytosol] + Alpha,alpha'-Trehalose 6-phosphate [cytosol]. Trehalose transport via PEP:Pyr PTS (periplasm) (EC 2.7.1.69), encoded by ECBD_1264 and ECBD_1266 and ECBD_1265 and ECBD_3793.
- H+ [periplasm] + L-Tryptophan [periplasm] <-> H+ [cytosol] + L-Tryptophan [cytosol]. L-tryptophan reversible transport via proton symport (periplasm), encoded by ECBD_0579 or ECBD_4323 or ECBD_2166 or ECBD_3507.
- H+ [periplasm] + L-Tyrosine [periplasm] <-> H+ [cytosol] + L-Tyrosine [cytosol]. L-tyrosine reversible transport via proton symport (periplasm), encoded by ECBD_2166 or ECBD_1733 or ECBD_3507 or ECBD_3086.
- H+ [periplasm] + Uracil [periplasm] -> H+ [cytosol] + Uracil [cytosol]. Uracil transport in via proton symport (periplasm), encoded by ECBD_1191.
- H+ [periplasm] + Uracil [periplasm] <-> H+ [cytosol] + Uracil [cytosol]. Uracil transport in via proton symport (periplasm), encoded by ECBD_2588.
- H+ [periplasm] + L-Valine [periplasm] <-> H+ [cytosol] + L-Valine [cytosol]. L-valine reversible transport via proton symport (periplasm), encoded by ECBD_3260 or (ECBD_1037 and ECBD_1038).
- Urea [periplasm] <-> Urea [cytosol]. Urea transport via facilitate diffusion (periplasm), encoded by ECBD_4097.
- H+ [periplasm] + Uridine [periplasm] -> H+ [cytosol] + Uridine [cytosol]. Uridine transport in via proton symport (periplasm), encoded by ECBD_1280 or nupG.
- H+ [periplasm] + Xanthine [periplasm] -> H+ [cytosol] + Xanthine [cytosol]. Xanthine transport in via proton symport (periplasm), encoded by ECBD_0070 or ECBD_0855.
- Xanthine [periplasm] <-> Xanthine [cytosol]. Xanthine reversible transport (periplasm), no gene assigned.
- ATP [cytosol] + H2O [cytosol] + L-Valine [periplasm] -> ADP [cytosol] + H+ [cytosol] + Phosphate [cytosol] + L-Valine [cytosol]. L-valine transport via ABC system (periplasm), encoded by ECBD_0287 and ECBD_0286 and ECBD_0284 and ECBD_0281 and ECBD_0285.
- H+ [periplasm] + L-Xylulose [periplasm] -> H+ [cytosol] + L-Xylulose [cytosol]. L-xylulose transport in via proton symport (periplasm), encoded by ECBD_0157 and ECBD_0156 and ECBD_0155.
- ATP [cytosol] + H2O [cytosol] + D-Xylose [periplasm] -> ADP [cytosol] + H+ [cytosol] + Phosphate [cytosol] + D-Xylose [cytosol]. D-xylose transport via ABC system (periplasm), encoded by ECBD_0168 and xylG and ECBD_0166.
- H+ [periplasm] + D-Xylose [periplasm] -> H+ [cytosol] + D-Xylose [cytosol]. D-xylose transport in via proton symport (periplasm), encoded by ECBD_4005.
- 4-Hydroxy-L-threonine [periplasm] + H+ [periplasm] <-> 4-Hydroxy-L-threonine [cytosol] + H+ [cytosol]. 4-hydroxy-L-threonine transport, encoded by ECBD_0624.
- 1-deoxy-D-xylulose [periplasm] + H+ [periplasm] -> 1-deoxy-D-xylulose [cytosol] + H+ [cytosol]. 1-deoxy-d-xyluose transport, no gene assigned.
- Sodium [periplasm] + (R)-Pantothenate [periplasm] -> Sodium [cytosol] + (R)-Pantothenate [cytosol]. Pantothenate sodium symporter (periplasm), encoded by ECBD_0487.
- N-Acetyl-D-galactosamine [periplasm] + Phosphoenolpyruvate [cytosol] -> N Acetyl D galactosamine 6 phosphate [cytosol] + Pyruvate [cytosol]. N-Acetyl-D-galactosamine transport via PEP:Pyr PTS  (periplasm), encoded by ECBD_0609 and ECBD_0608 and ECBD_0607 and ECBD_0606 and ECBD_0605.
- L-Arabinose [periplasm] + ATP [cytosol] + H2O [cytosol] -> ADP [cytosol] + L-Arabinose [cytosol] + H+ [cytosol] + Phosphate [cytosol]. L-arabinose transport via ABC system (periplasm) (EC 3.6.3.17), encoded by ECBD_1740 and ECBD_1741 and ECBD_1742.
- L-Arabinose [periplasm] + H+ [periplasm] <-> L-Arabinose [cytosol] + H+ [cytosol]. L-arabinose transport via proton symport (periplasm), encoded by ECBD_0883.
- L-Arabinose [cytosol] + H+ [periplasm] -> L-Arabinose [periplasm] + H+ [cytosol]. L-arabinose transport via proton antiport (periplasm), encoded by ECBD_2114.
- 1,5-Diaminopentane [cytosol] + H+ [periplasm] + L-Lysine [periplasm] -> 1,5-Diaminopentane [periplasm] + H+ [cytosol] + L-Lysine [cytosol]. Lysine/Cadaverine antiporter (periplasm), encoded by ECBD_3898.
- H+ [periplasm] + L-Lysine [cytosol] -> H+ [cytosol] + L-Lysine [periplasm]. L-lysine transport out via proton antiport (cytoplasm to periplasm), encoded by ECBD_0815.
- ATP [cytosol] + H2O [cytosol] + L-Lysine [periplasm] -> ADP [cytosol] + H+ [cytosol] + L-Lysine [cytosol] + Phosphate [cytosol]. L-lysine transport via ABC system (periplasm) (EC 3.6.3.21), encoded by ECBD_1349 and ECBD_1352 and ECBD_1353 and ECBD_1351.
- H+ [periplasm] + L-Lysine [periplasm] -> H+ [cytosol] + L-Lysine [cytosol]. L-lysine transport in via proton symport (periplasm), encoded by ECBD_1502.
- Citrate [cytosol] + H+ [periplasm] -> Citrate [periplasm] + H+ [cytosol]. Citrate transport out via proton antiport (periplasm), no gene assigned.
- Citrate [periplasm] + Succinate [cytosol] -> Citrate [cytosol] + Succinate [periplasm]. Citrate transport via succinate antiport (periplasm), encoded by ECBD_3040.
- Succinate [cytosol] + L-tartrate [periplasm] <-> Succinate [periplasm] + L-tartrate [cytosol]. Tartrate/succinate antiporter (periplasm), encoded by ECBD_0678.
- 2 H+ [periplasm] + Succinate [periplasm] -> 2 H+ [cytosol] + Succinate [cytosol]. Succinate transport via proton symport (2 H) (periplasm), encoded by ECBD_0211.
- Fumarate [periplasm] + Succinate [cytosol] -> Fumarate [cytosol] + Succinate [periplasm]. Succinate:fumarate antiporter (periplasm), encoded by ECBD_3908 or ECBD_3029 or ECBD_3893. Closed in the default model.
- 3 H+ [periplasm] + Succinate [periplasm] -> 3 H+ [cytosol] + Succinate [cytosol]. Succintate transport via proton symport (3 H) (periplasm), encoded by ECBD_3908 or ECBD_3893.
- L-Malate [periplasm] + Succinate [cytosol] -> L-Malate [cytosol] + Succinate [periplasm]. Succinate:malate antiporter (periplasm), encoded by ECBD_3893 or ECBD_3908 or ECBD_3029. Closed in the default model.
- H+ [periplasm] + L-Malate [cytosol] -> H+ [cytosol] + L-Malate [periplasm]. L-malate transport out via proton antiport (periplasm), no gene assigned.
- 2 H+ [periplasm] + L-Malate [periplasm] -> 2 H+ [cytosol] + L-Malate [cytosol]. Malate transport via proton symport (2 H) (periplasm), encoded by ECBD_0211.
- 3 H+ [periplasm] + L-Malate [periplasm] -> 3 H+ [cytosol] + L-Malate [cytosol]. Malate transport via proton symport (3 H) (periplasm), encoded by ECBD_3908 or ECBD_3893.
- Succinate [cytosol] + D-tartrate [periplasm] -> Succinate [periplasm] + D-tartrate [cytosol]. Succinate:D-tartrate antiporter (periplasm), encoded by ECBD_3908. Closed in the default model.
- L-Aspartate [periplasm] + Succinate [cytosol] -> L-Aspartate [cytosol] + Succinate [periplasm]. Succinate:aspartate antiporter (periplasm), encoded by ECBD_3893 or ECBD_3908 or ECBD_3029. Closed in the default model.
- H+ [periplasm] + Succinate [cytosol] -> H+ [cytosol] + Succinate [periplasm]. Succinate transport out via proton antiport (periplasm), no gene assigned.
- ATP [cytosol] + L-Cysteine [cytosol] + H2O [cytosol] -> ADP [cytosol] + L-Cysteine [periplasm] + H+ [cytosol] + Phosphate [cytosol]. L-cysteine export via ABC system (cytoplasm to periplasm) (EC 3.6.3.21), encoded by ECBD_2709 and ECBD_2708.
- ATP [cytosol] + L-Cysteine [periplasm] + H2O [cytosol] -> ADP [cytosol] + L-Cysteine [cytosol] + H+ [cytosol] + Phosphate [cytosol]. L-cysteine uptake via ABC system (periplasm) (EC 3.6.3.21), no gene assigned.
- L-Cysteine [cytosol] -> L-Cysteine [periplasm]. L-cysteine export via facilitated transport, encoded by ECBD_1102 or ECBD_2107.
- ATP [cytosol] + D-Carnitine [periplasm] + H2O [cytosol] -> ADP [cytosol] + D-Carnitine [cytosol] + H+ [cytosol] + Phosphate [cytosol]. D-carnitine transport via ABC system (periplasm), encoded by ECBD_1042 and ECBD_1041 and ECBD_1040.
- D-Carnitine [periplasm] + H+ [periplasm] <-> D-Carnitine [cytosol] + H+ [cytosol]. D-carnitine outward transport (H+ antiport), encoded by ECBD_3920.
- D-Carnitine [cytosol] + L-Carnitine [periplasm] -> D-Carnitine [periplasm] + L-Carnitine [cytosol]. L-carnitine/D-carnitine antiporter (periplasm), encoded by ECBD_3575.
- Formate [periplasm] + H+ [periplasm] -> Formate [cytosol] + H+ [cytosol]. Formate transport via proton symport (uptake only, periplasm), encoded by ECBD_2691 or ECBD_1196.
- Formate [cytosol] -> Formate [periplasm]. Formate transport via diffusion (cytoplasm to periplasm), encoded by ECBD_2691 or ECBD_1196.
- ATP [cytosol] + Reduced glutathione [cytosol] + H2O [cytosol] -> ADP [cytosol] + Reduced glutathione [periplasm] + H+ [cytosol] + Phosphate [cytosol]. Glutathione export via ABC system (cytoplasm to periplasm), encoded by ECBD_2709 and ECBD_2708.
- ATP [cytosol] + Reduced glutathione [periplasm] + H2O [cytosol] -> ADP [cytosol] + Reduced glutathione [cytosol] + H+ [cytosol] + Phosphate [cytosol]. Reduced glutathione via ABC system (periplasm), encoded by ECBD_2794 and ECBD_2793 and ECBD_2792 and ECBD_2791.
- H+ [periplasm] + Lactose [cytosol] -> H+ [cytosol] + Lactose [periplasm]. Lactose transport via proton aniport (periplasm), encoded by ECBD_1488 or ECBD_3546 or ECBD_2114.
- H+ [periplasm] + Lactose [periplasm] <-> H+ [cytosol] + Lactose [cytosol]. Lactose transport via proton symport (periplasm), encoded by ECBD_3314.
- H+ [periplasm] + Melibiose [periplasm] -> H+ [cytosol] + Melibiose [cytosol]. Melibiose transport in via symport (periplasm), encoded by ECBD_3911.
- H+ [periplasm] + Melibiose [cytosol] -> H+ [cytosol] + Melibiose [periplasm]. Melibiose transport in via antiport (periplasm), encoded by ECBD_2114.
- ATP [cytosol] + H2O [cytosol] + Spermidine [periplasm] -> ADP [cytosol] + H+ [cytosol] + Phosphate [cytosol] + Spermidine [cytosol]. Spermidine transport via ABC system (periplasm) (EC 3.6.3.31), encoded by (ECBD_2473 and ECBD_2474 and ECBD_2475 and ECBD_2476) or (ECBD_2199 and ECBD_2198 and ECBD_2197 and ECBD_2196).
- H+ [periplasm] + Spermidine [cytosol] -> H+ [cytosol] + Spermidine [periplasm]. Spermidine transport out via proton antiport (periplasm), encoded by ECBD_2047 and ECBD_2046.
- ATP [cytosol] + H2O [cytosol] + L-Threonine [periplasm] -> ADP [cytosol] + H+ [cytosol] + Phosphate [cytosol] + L-Threonine [cytosol]. L-threonine transport via ABC system (periplasm), encoded by ECBD_0287 and ECBD_0286 and ECBD_0284 and ECBD_0281 and ECBD_0285.
- H+ [periplasm] + L-Threonine [cytosol] -> H+ [cytosol] + L-Threonine [periplasm]. L-threonine efflux transport via proton antiport (periplasm), encoded by ECBD_2810 or ECBD_4215.
- H+ [periplasm] + L-Threonine [periplasm] <-> H+ [cytosol] + L-Threonine [cytosol]. L-threonine reversible transport via proton symport (periplasm), encoded by ECBD_0624.
- Sodium [periplasm] + L-Threonine [periplasm] -> Sodium [cytosol] + L-Threonine [cytosol]. L-threonine  via sodium symport (periplasm), encoded by ECBD_0651.
- D Arabinose [periplasm] + H+ [periplasm] <-> D Arabinose [cytosol] + H+ [cytosol]. D-arabinose transport via proton symport (periplasm), encoded by ECBD_0883.
- D Arabinose [cytosol] + H+ [periplasm] -> D Arabinose [periplasm] + H+ [cytosol]. D-arabinose transport via proton antiport (periplasm), encoded by ECBD_2114.
- D Arabinose [periplasm] + ATP [cytosol] + H2O [cytosol] -> ADP [cytosol] + D Arabinose [cytosol] + H+ [cytosol] + Phosphate [cytosol]. D-arabinose transport via ABC system (periplasm), encoded by ECBD_1740 and ECBD_1741 and ECBD_1742.

Subsystem: Transport, Inner Membrane